One subsystem of iCstr1197FB23 (BioModels MODEL2304270003), a genome-scale metabolic model of Corynebacterium striatum: 468 reactions and 400 genes (part 3 of 3).

reaction | equation | compartment | EC | gene rule | PMID
ADPglucose diphosphatase | ADPglucose + H2O -> AMP + D-Glucose 1-phosphate + 2 H+ | default | 3.6.1.13, 3.6.1.21, 3.6.1.9 | - | -
Phosphoglucomutase | D-Glucose 1-phosphate <-> D-Glucose 6-phosphate | default | 5.4.2.2, 5.4.2.5, 5.4.2.8 | I6J27_09605 or I6J27_05470 | -
Glucose-6-phosphate phosphatase | D-Glucose 6-phosphate + H2O -> D-Glucose + Phosphate | default | 3.1.3.58, 3.1.3.9 | I6J27_08590 or I6J27_11710 | -
Hexokinase (D-glucose:ATP) | ATP + D-Glucose -> ADP + D-Glucose 6-phosphate + H+ | default | 2.7.1.1, 2.7.1.2 | I6J27_07255 or I6J27_08590 | -
1D-myo-inositol-3-phosphate lyase (isomerizing) | D-Glucose 6-phosphate <-> 1D-myo-Inositol 3-phosphate | default | 5.5.1.4 | - | -
1D-myo-Inositol 3-phosphate phosphohydrolase | H2O + 1D-myo-Inositol 3-phosphate -> Myo-Inositol + Phosphate | default | 3.1.3.25 | I6J27_07595 or I6J27_08595 or I6J27_12105 | -
Myo-Inositol:oxygen oxidoreductase | Myo-Inositol + O2 <-> D-Glucuronate + H2O + H+ | default | 1.13.99.1 | - | -
Gluconokinase | ATP + D-Gluconate <-> 6-Phospho-D-gluconate + ADP + H+ | default | 2.7.1.12 | - | -
Phosphogluconate dehydrogenase | 6-Phospho-D-gluconate + Nicotinamide adenine dinucleotide phosphate -> CO2 + Nicotinamide adenine dinucleotide phosphate - reduced + D-Ribulose 5-phosphate | default | 1.1.1.351, 1.1.1.44 | I6J27_09420 | -
3,4-Dihydroxy-2-butanone-4-phosphate synthase | D-Ribulose 5-phosphate -> 3,4-dihydroxy-2-butanone 4-phosphate + Formate + H+ | default | 4.1.99.12 | - | -
Riboflavin synthase | 4-(1-D-Ribitylamino)-5-aminouracil + 3,4-dihydroxy-2-butanone 4-phosphate -> 6,7-Dimethyl-8-(1-D-ribityl)lumazine + 2 H2O + Phosphate + H+ | default | 2.5.1.78, 2.5.1.9 | I6J27_09890 | -
Riboflavin synthase | 2 6,7-Dimethyl-8-(1-D-ribityl)lumazine + 2 H+ -> 4-(1-D-Ribitylamino)-5-aminouracil + Riboflavin | default | 2.5.1.9 | I6J27_09900 | -
Riboflavin kinase | ATP + Riboflavin + H+ -> ADP + FMN C17H19N4O9P | default | 2.7.1.26 | I6J27_08070 | -
Acid phosphatase (FMN) | FMN C17H19N4O9P + H2O -> Phosphate + Riboflavin + 2 H+ | default | 3.1.3.102, 3.1.3.2 | I6J27_06935 | -
FMN adenylyltransferase | ATP + FMN C17H19N4O9P + H+ -> Flavin adenine dinucleotide oxidized + Diphosphate | default | 2.7.7.2 | I6J27_08070 | -
FMN reductase | FMN C17H19N4O9P + Nicotinamide adenine dinucleotide - reduced -> Reduced FMN + Nicotinamide adenine dinucleotide + H+ | default | 1.5.1.-, 1.5.1.36, 1.5.1.39, 1.5.1.41, 1.5.1.42 | I6J27_08860 or I6J27_02605 | -
FMN reductase | FMN C17H19N4O9P + Nicotinamide adenine dinucleotide phosphate - reduced -> Reduced FMN + Nicotinamide adenine dinucleotide phosphate + H+ | default | 1.5.1.-, 1.5.1.38, 1.5.1.39 | I6J27_02605 | -
Ribulose 5-phosphate 3-epimerase | D-Ribulose 5-phosphate <-> D-Xylulose 5-phosphate | default | 5.1.3.1 | I6J27_09910 | -
Glutathione hydralase (periplasmic) | Reduced glutathione + H2O -> Cys Gly + L-Glutamate | default | 3.4.19.13 | - | -
GTP cyclohydrolase II (25drapp) | GTP + 3 H2O -> 2,5-Diamino-6-(ribosylamino)-4-(3H)-pyrimidinone 5'-phosphate + Formate + 2 H+ + Diphosphate | default | 3.5.4.25 | I6J27_09895 | -
Diaminohydroxyphosphoribosylaminopryrimidine deaminase (25drapp) | 2,5-Diamino-6-(ribosylamino)-4-(3H)-pyrimidinone 5'-phosphate + H2O + H+ -> 5-Amino-6-(5'-phosphoribosylamino)uracil + Ammonium | default | 3.5.4.26 | I6J27_08660 or I6J27_09905 | -
5-amino-6-(5-phosphoribosylamino)uracil reductase | 5-Amino-6-(5'-phosphoribosylamino)uracil + H+ + Nicotinamide adenine dinucleotide phosphate - reduced -> 5-Amino-6-(5'-phosphoribitylamino)uracil + Nicotinamide adenine dinucleotide phosphate | default | 1.1.1.193 | I6J27_08660 or I6J27_09905 | -
Pyrimidine phosphatase | 5-Amino-6-(5'-phosphoribitylamino)uracil + H2O -> 4-(1-D-Ribitylamino)-5-aminouracil + Phosphate | default | 3.1.3.-, 3.1.3.104 | - | -
GTP diphosphokinase | ATP + GTP -> AMP + Guanosine 3'-diphosphate 5'-triphosphate | default | 2.7.6.5 | I6J27_08805 | -
3-hydroxyacyl-CoA dehydrogenase (3-oxohexanoyl-CoA) | 3-Oxohexanoyl-CoA + H+ + Nicotinamide adenine dinucleotide - reduced <-> (S)-3-Hydroxyhexanoyl-CoA + Nicotinamide adenine dinucleotide | default | 1.1.1.211, 1.1.1.35 | I6J27_13080 or I6J27_03690 | -
3-hydroxyacyl-CoA dehydratase (3-hydroxyhexanoyl-CoA) | (S)-3-Hydroxyhexanoyl-CoA <-> H2O + Trans-Hex-2-enoyl-CoA | default | 4.2.1.17, 4.2.1.74 | I6J27_03695 or I6J27_03705 | -
3-hydroxyacyl-CoA dehydrogenase (3-oxooctanoyl-CoA) | 3-Oxooctanoyl-CoA + H+ + Nicotinamide adenine dinucleotide - reduced <-> (S)-3-Hydroxyoctanoyl-CoA + Nicotinamide adenine dinucleotide | default | 1.1.1.211, 1.1.1.35 | I6J27_13080 or I6J27_03690 | -
3-hydroxyacyl-CoA dehydratase (3-hydroxyoctanoyl-CoA) | (S)-3-Hydroxyoctanoyl-CoA <-> H2O + Trans-Oct-2-enoyl-CoA | default | 4.2.1.17, 4.2.1.74 | I6J27_03695 or I6J27_03705 | -
3-hydroxyacyl-CoA dehydrogenase (3-oxodecanoyl-CoA) | 3-Oxodecanoyl-CoA + H+ + Nicotinamide adenine dinucleotide - reduced <-> (S)-3-Hydroxydecanoyl-CoA + Nicotinamide adenine dinucleotide | default | 1.1.1.211, 1.1.1.35 | I6J27_13080 or I6J27_03690 | -
3-hydroxyacyl-CoA dehydratase (3-hydroxydecanoyl-CoA) | (S)-3-Hydroxydecanoyl-CoA <-> Trans-Dec-2-enoyl-CoA + H2O | default | 4.2.1.17, 4.2.1.74 | I6J27_03695 or I6J27_03705 | -
3-hydroxyacyl-CoA dehydrogenase (3-oxododecanoyl-CoA) | 3-Oxododecanoyl-CoA + H+ + Nicotinamide adenine dinucleotide - reduced <-> (S)-3-Hydroxydodecanoyl-CoA + Nicotinamide adenine dinucleotide | default | 1.1.1.211, 1.1.1.35 | I6J27_13080 or I6J27_03690 | -
3-hydroxyacyl-CoA dehydratase (3-hydroxydodecanoyl-CoA) | (S)-3-Hydroxydodecanoyl-CoA <-> Trans-Dodec-2-enoyl-CoA + H2O | default | 4.2.1.17, 4.2.1.74 | I6J27_03695 or I6J27_03705 | -
3-hydroxyacyl-CoA dehydrogenase (3-oxotetradecanoyl-CoA) | 3-Oxotetradecanoyl-CoA + H+ + Nicotinamide adenine dinucleotide - reduced <-> (S)-3-Hydroxytetradecanoyl-CoA + Nicotinamide adenine dinucleotide | default | 1.1.1.211, 1.1.1.35 | I6J27_13080 or I6J27_03690 | -
3-hydroxyacyl-CoA dehydratase (3-hydroxytetradecanoyl-CoA) | (S)-3-Hydroxytetradecanoyl-CoA <-> H2O + Trans-Tetradec-2-enoyl-CoA | default | 4.2.1.17, 4.2.1.74 | I6J27_03695 or I6J27_03705 | -
3-hydroxyacyl-CoA dehydrogenase (3-oxohexadecanoyl-CoA) | 3-Oxohexadecanoyl-CoA + H+ + Nicotinamide adenine dinucleotide - reduced <-> (S)-3-Hydroxyhexadecanoyl-CoA + Nicotinamide adenine dinucleotide | default | 1.1.1.211, 1.1.1.35 | I6J27_13080 or I6J27_03690 | -
3-hydroxyacyl-CoA dehydratase (3-hydroxyhexadecanoyl-CoA) | (S)-3-Hydroxyhexadecanoyl-CoA <-> H2O + Trans-Hexadec-2-enoyl-CoA | default | 4.2.1.17, 4.2.1.74 | I6J27_03695 or I6J27_03705 | -
HCO3 equilibration reaction | CO2 + H2O <-> H+ + Bicarbonate | default | 4.2.1.1 | I6J27_05030 (can also be spontaneous) | -
Histidase r | L-Histidine -> Ammonium + Urocanate | default | 4.3.1.3 | I6J27_10920 | -
Urocanase | H2O + Urocanate -> 4-Imidazolone-5-propanoate | default | 4.2.1.49 | I6J27_10915 | -
Imidazolonepropionase | 4-Imidazolone-5-propanoate + H2O -> N-Formimidoyl-L-glutamate | default | 3.5.2.7 | I6J27_10910 | -
Formimidoylglutamase | N-Formimidoyl-L-glutamate + H2O -> Formamide + L-Glutamate | default | 3.5.3.8 | I6J27_10930 | -
FORAMD | Formamide + H2O -> Formate + Ammonium | default | 3.5.1.49 | - | -
4-hydroxy-2-oxopentanoate aldolase | 4-Hydroxy-2-oxopentanoate -> Acetaldehyde + Pyruvate | default | 4.1.2.n4, 4.1.3.39 | - | -
Trans-4-Hydroxy-L-proline:NAD+ 5-oxidoreductase Arginine and proline metabolism EC:1.5.1.2 | Trans 4 Hydroxy L proline + Nicotinamide adenine dinucleotide <-> L 1 Pyrroline 3 hydroxy 5 carboxylate + 2 H+ + Nicotinamide adenine dinucleotide - reduced | default | 1.5.1.12, 1.5.1.2 | I6J27_04540 | -
L-1-pyrroline-3-hydroxy-5-carboxylate dehydrogenase | L 1 Pyrroline 3 hydroxy 5 carboxylate + 2 H2O + Nicotinamide adenine dinucleotide -> L erythro 4 Hydroxyglutamate + H+ + Nicotinamide adenine dinucleotide - reduced | default | 1.2.1.88, 1.5.1.12 | I6J27_04540 | -
4HGLSD | L 4 Hydroxyglutamate semialdehyde + H2O + Nicotinamide adenine dinucleotide <-> L erythro 4 Hydroxyglutamate + 2 H+ + Nicotinamide adenine dinucleotide - reduced | default | 1.2.1.88 | I6J27_04540 | -
PHCHGS | L 1 Pyrroline 3 hydroxy 5 carboxylate + H2O + H+ <-> L 4 Hydroxyglutamate semialdehyde | default | - | - | -
Hydroxypyruvate reductase (NADH) | H+ + Hydroxypyruvate + Nicotinamide adenine dinucleotide - reduced -> (R)-Glycerate + Nicotinamide adenine dinucleotide | default | 1.1.1.26, 1.1.1.29, 1.1.1.81 | I6J27_06305 | -
Glycerate kinase | ATP + (R)-Glycerate -> 3-Phospho-D-glycerate + ADP + H+ | default | 2.7.1.31 | I6J27_07650 | -
Phosphoglycerate dehydrogenase | 3-Phospho-D-glycerate + Nicotinamide adenine dinucleotide -> 3-Phosphohydroxypyruvate + H+ + Nicotinamide adenine dinucleotide - reduced | default | 1.1.1.95 | I6J27_10275 or I6J27_06305 | -
Phosphoglycerate mutase | D-Glycerate 2-phosphate <-> 3-Phospho-D-glycerate | default | 5.4.2.1, 5.4.2.11, 5.4.2.12 | I6J27_00860 or I6J27_01005 or I6J27_04095 or I6J27_06365 | -
Glycerate kinase | ATP + (R)-Glycerate -> D-Glycerate 2-phosphate + ADP + H+ | default | 2.7.1.165, 2.7.1.31 | I6J27_07650 | -
Hydroxypyruvate reductase (NADPH) | H+ + Hydroxypyruvate + Nicotinamide adenine dinucleotide phosphate - reduced -> (R)-Glycerate + Nicotinamide adenine dinucleotide phosphate | default | 1.1.1.79, 1.1.1.81 | I6J27_06305 | -
Homoserine dehydrogenase (NADPH) | L-Homoserine + Nicotinamide adenine dinucleotide phosphate <-> L-Aspartate 4-semialdehyde + H+ + Nicotinamide adenine dinucleotide phosphate - reduced | default | 1.1.1.3 | I6J27_10800 | -
Homoserine kinase | ATP + L-Homoserine -> ADP + H+ + O-Phospho-L-homoserine | default | 2.7.1.39 | I6J27_10795 | -
Threonine synthase | H2O + O-Phospho-L-homoserine -> Phosphate + L-Threonine | default | 4.2.3.1 | I6J27_07020 | -
L threonine kinase | ATP + L-Threonine -> ADP + H+ + L-Threonine O-3-phosphate | default | 2.7.1.177 | I6J27_03080 | -
Threonine aldolase | L-Threonine -> Acetaldehyde + Glycine | default | 4.1.2.48, 4.1.2.5 | I6J27_13730 | -
L-threonine dehydrogenase | Nicotinamide adenine dinucleotide + L-Threonine -> L-2-Amino-3-oxobutanoate + H+ + Nicotinamide adenine dinucleotide - reduced | default | 1.1.1.103 | I6J27_01295 | -
L-threonine deaminase | L-Threonine -> 2-Oxobutanoate + Ammonium | default | 4.3.1.19 | I6J27_07500 or I6J27_08380 | -
Inosine hydrolase | H2O + Inosine -> Hypoxanthine + D-Ribose | default | 3.2.2.1, 3.2.2.2, 3.2.2.8 | I6J27_09735 | -
Hypoxanthine phosphoribosyltransferase (Hypoxanthine) | Hypoxanthine + 5-Phospho-alpha-D-ribose 1-diphosphate -> IMP + Diphosphate | default | 2.4.2.8 | I6J27_02685 or I6J27_04925 | -
IMP dehydrogenase | H2O + IMP + Nicotinamide adenine dinucleotide -> H+ + Nicotinamide adenine dinucleotide - reduced + Xanthosine 5'-phosphate | default | 1.1.1.205 | I6J27_10265 or (I6J27_13765 and I6J27_13770) | -
Isopentenyl-diphosphate D-isomerase | Isopentenyl diphosphate <-> Dimethylallyl diphosphate | default | 5.3.3.2 | I6J27_06520 | -
Dimethylallyltranstransferase | Dimethylallyl diphosphate + Isopentenyl diphosphate -> Geranyl diphosphate + Diphosphate | default | 2.5.1.1 | I6J27_07295 | -
Geranyltranstransferase | Geranyl diphosphate + Isopentenyl diphosphate -> Farnesyl diphosphate + Diphosphate | default | 2.5.1.10 | I6J27_11430 | -
Farnesyltranstransferase | Farnesyl diphosphate + Isopentenyl diphosphate -> Geranylgeranyl diphosphate + Diphosphate | default | 2.5.1.29 | I6J27_07295 | -
3-isopropylmalate dehydrogenase | 3-Carboxy-2-hydroxy-4-methylpentanoate + Nicotinamide adenine dinucleotide -> 3-Carboxy-4-methyl-2-oxopentanoate + H+ + Nicotinamide adenine dinucleotide - reduced | default | 1.1.1.85 | I6J27_10270 | -
2-Oxo-4-methyl-3-carboxypentanoate decarboxylation | 3-Carboxy-4-methyl-2-oxopentanoate + H+ -> 4-Methyl-2-oxopentanoate + CO2 | default | 1.1.1.85 | none (spontaneous) | -
3-isopropylmalate dehydratase | 3-Carboxy-2-hydroxy-4-methylpentanoate <-> 2-Isopropylmaleate + H2O | default | 4.2.1.33 | I6J27_10080 and I6J27_10085 | -
Mannose 1 phosphate guanylyltransferase | GTP + H+ + D-Mannose 1-phosphate -> GDP-D-mannose + Diphosphate | default | 2.7.7.13 | I6J27_12705 | -
Mannose-1-phosphate guanylyltransferase (GDP) | GDP + H+ + D-Mannose 1-phosphate -> GDP-D-mannose + Phosphate | default | 2.7.7.22 | I6J27_12705 | -
3-Methylbutanoyl-CoA:(acceptor) 2,3-oxidoreductase | Flavin adenine dinucleotide oxidized + Isovaleryl-CoA <-> 3-Methylbut-2-enoyl-CoA + Flavin adenine dinucleotide reduced + 2 H+ | default | 1.3.8.4, 1.3.8.7, 1.3.99.10 | - | -
5-Methylcytosine aminohydrolase | 5-Methylcytosine + H2O + H+ -> Ammonium + Thymine | default | 3.5.4.1 | I6J27_02250 | -
L-methionine-S-oxide reductase | L-Methionine Sulfoxide + Reduced thioredoxin -> H2O + L-Methionine + Oxidized thioredoxin | default | 1.8.4.13, 1.8.4.14 | I6J27_03315 or I6J27_03920 or I6J27_04050 or (I6J27_03315 and I6J27_04050) or (I6J27_03920 and I6J27_04050) | -
Myo-inositol 1-phosphatase | H2O + 1D-myo-Inositol 1-phosphate -> Myo-Inositol + Phosphate | default | 3.1.3.25 | I6J27_07595 or I6J27_08595 or I6J27_12105 | -
NAD diphosphatase | H2O + Nicotinamide adenine dinucleotide -> AMP + 2 H+ + NMN | default | 3.6.1.22, 3.6.1.9 | I6J27_10485 or I6J27_12475 | -
Nicotinamide-nucleotide adenylyltransferase | ATP + H+ + NMN -> Nicotinamide adenine dinucleotide + Diphosphate | default | 2.7.7.1, 2.7.7.18 | I6J27_06355 | -
Nicotinamide-nucleotide amidase | H2O + NMN -> Ammonium + Nicotinate D-ribonucleotide | default | 3.5.1.42 | I6J27_08160 | -
NAD kinase | ATP + Nicotinamide adenine dinucleotide -> ADP + H+ + Nicotinamide adenine dinucleotide phosphate | default | 2.7.1.23 | I6J27_09205 | -
NAD nucleosidase | H2O + Nicotinamide adenine dinucleotide -> ADPribose + H+ + Nicotinamide | default | 3.2.2.5, 3.2.2.6, 3.5.1.- | - | -
Nicotinamidase | H2O + Nicotinamide -> Nicotinate + Ammonium | default | 3.5.1.19 | I6J27_05720 | -
Nucleoside-diphosphate kinase (ATP:GDP) | ATP + GDP <-> ADP + GTP | default | 2.7.4.6 | I6J27_06250 | -
Nucleoside-diphosphate kinase (ATP:UDP) | ATP + UDP <-> ADP + UTP | default | 2.7.4.6 | I6J27_06250 | -
CTP synthase  NH3 | ATP + Ammonium + UTP -> ADP + CTP + 2 H+ + Phosphate | default | 6.3.4.2 | I6J27_07040 | -
Nucleoside triphosphate pyrophosphorylase (utp) | H2O + UTP -> H+ + Diphosphate + UMP | default | 3.6.1.8, 3.6.1.9 | I6J27_11520 or I6J27_13260 | -
5'-nucleotidase (UMP) | H2O + UMP -> Phosphate + Uridine | default | 3.1.3.5 | I6J27_03130 or I6J27_06895 | -
Uridine hydrolase | H2O + Uridine -> D-Ribose + Uracil | default | 3.2.2.3 | I6J27_08075 | -
Uracil phosphoribosyltransferase | 5-Phospho-alpha-D-ribose 1-diphosphate + Uracil -> Diphosphate + UMP | default | 2.4.2.9 | I6J27_09985 or I6J27_13355 | -
UMP kinase | ATP + UMP <-> ADP + UDP | default | 2.7.4.14, 2.7.4.22, 2.7.4.4 | I6J27_07895 and I6J27_09255 | -
Ribonucleoside triphosphate reductase  UTP | Reduced thioredoxin + UTP -> DUTP + H2O + Oxidized thioredoxin | default | 1.17.4.2 | I6J27_00475 or I6J27_05520 | -
5'-nucleotidase (CMP) | CMP + H2O -> Cytidine + Phosphate | default | 3.1.3.5, 3.1.3.91 | I6J27_06895 | -
Cytidine hydrolase | Cytidine + H2O -> Cytosine + D-Ribose | default | 3.2.2.3, 3.2.2.8 | I6J27_08075 | -
Cytosine deaminase | Cytosine + H2O + H+ -> Ammonium + Uracil | default | 3.5.4.1 | I6J27_02250 | -
5'-nucleotidase (dAMP) | DAMP + H2O -> Deoxyadenosine + Phosphate | default | 3.1.3.5, 3.1.3.89 | - | -
5'-nucleotidase (AMP) | AMP + H2O -> Adenosine + Phosphate | default | 3.1.3.5 | I6J27_06895 | -
Adenosine hydrolase | Adenosine + H2O -> Adenine + D-Ribose | default | 3.2.2.1, 3.2.2.7, 3.2.2.8 | I6J27_09735 | -
Nucleoside-triphosphatase (ATP) | ATP + H2O -> ADP + H+ + Phosphate | default | 3.6.1.15, 3.6.1.3, 3.6.1.5, 3.6.1.8, 3.6.3.1, 3.6.3.10, 3.6.3.11, 3.6.3.12, 3.6.3.14, 3.6.3.15, 3.6.3.16, 3.6.3.17, 3.6.3.18, 3.6.3.19, 3.6.3.2, 3.6.3.20, 3.6.3.21, 3.6.3.22, 3.6.3.23, 3.6.3.24, 3.6.3.25, 3.6.3.26, 3.6.3.27, 3.6.3.28, 3.6.3.29, 3.6.3.3, 3.6.3.30, 3.6.3.31, 3.6.3.32, 3.6.3.33, 3.6.3.34, 3.6.3.35, 3.6.3.36, 3.6.3.37, 3.6.3.38, 3.6.3.39, 3.6.3.4, 3.6.3.40, 3.6.3.41, 3.6.3.42, 3.6.3.43, 3.6.3.44, 3.6.3.46, 3.6.3.47, 3.6.3.48, 3.6.3.49, 3.6.3.5, 3.6.3.50, 3.6.3.51, 3.6.3.52, 3.6.3.53, 3.6.3.54, 3.6.3.6, 3.6.3.7, 3.6.3.8, 3.6.3.9, 3.6.4.1, 3.6.4.10, 3.6.4.11, 3.6.4.12, 3.6.4.13, 3.6.4.2, 3.6.4.3, 3.6.4.4, 3.6.4.5, 3.6.4.6, 3.6.4.7, 3.6.4.8, 3.6.4.9 | I6J27_12565 or I6J27_04565 | -
Nucleoside-triphosphatase (ITP) | H2O + ITP -> H+ + IDP + Phosphate | default | 3.6.1.5 | I6J27_12565 | -
Nucleoside-triphosphatase (GTP) | GTP + H2O -> GDP + H+ + Phosphate | default | 3.6.1.15, 3.6.1.5, 3.6.5.1, 3.6.5.2, 3.6.5.3, 3.6.5.4, 3.6.5.5, 3.6.5.6 | I6J27_08270 or I6J27_11185 or I6J27_11270 or I6J27_11295 or I6J27_12565 or I6J27_00460 or (I6J27_00455 and I6J27_01510) | -
Nucleoside triphosphate pyrophosphorylase (xtp) | H2O + XTP -> H+ + Diphosphate + Xanthosine 5'-phosphate | default | 3.6.1.-, 3.6.1.66 | I6J27_05605 | -
Nucleoside triphosphate pyrophosphorylase (gtp) | GTP + H2O -> GMP + H+ + Diphosphate | default | 3.6.1.-, 3.6.1.8, 3.6.1.9 | I6J27_11520 or I6J27_02805 | -
Nucleoside triphosphate pyrophosphorylase (atp) | ATP + H2O -> AMP + H+ + Diphosphate | default | 3.6.1.8, 3.6.1.9 | I6J27_11520 | -
Nucleoside triphosphate pyrophosphorylase (itp) | H2O + ITP -> H+ + IMP + Diphosphate | default | 3.6.1.-, 3.6.1.8, 3.6.1.9 | I6J27_05605 | -
2-oxo-hept-3-ene-1,7-dioate hydratase | 2-Oxohept-3-ene-1,7-dioate + H2O -> 2,4-Dihydroxyhept-2-enedioate | default | 4.2.1.- | I6J27_03475 | -
2,4-dihydroxyhept-2-ene-1,7-dioic acid aldolase | 2,4-Dihydroxyhept-2-enedioate -> Pyruvate + Succinic semialdehyde | default | 4.1.2.52 | I6J27_03480 | -
Orotidine-5'-phosphate decarboxylase | H+ + Orotidine 5'-phosphate -> CO2 + UMP | default | 4.1.1.23 | I6J27_09960 | -
Orotate phosphoribosyltransferase | Orotidine 5'-phosphate + Diphosphate <-> Orotate + 5-Phospho-alpha-D-ribose 1-diphosphate | default | 2.4.2.10 | I6J27_04650 | -
ATP phosphoribosyltransferase | ATP + 5-Phospho-alpha-D-ribose 1-diphosphate + 6 H+ -> Diphosphate + 1-(5-Phosphoribosyl)-ATP | default | 2.4.2.17 | I6J27_09595 | -
Phosphoribosyl-ATP pyrophosphatase | H2O + 1-(5-Phosphoribosyl)-ATP -> 7 H+ + Diphosphate + 1-(5-Phosphoribosyl)-AMP | default | 3.6.1.31 | I6J27_09600 | -
Phosphoribosyl-AMP cyclohydrolase | H2O + 1-(5-Phosphoribosyl)-AMP -> 1-(5-Phosphoribosyl)-5-[(5-phosphoribosylamino)methylideneamino]imidazole-4-carboxamide | default | 3.5.4.19 | I6J27_07605 | -
1-(5-phosphoribosyl)-5-[(5-phosphoribosylamino)methylideneamino)imidazole-4-carboxamide isomerase | 1-(5-Phosphoribosyl)-5-[(5-phosphoribosylamino)methylideneamino]imidazole-4-carboxamide <-> 5-[(5-phospho-1-deoxyribulos-1-ylamino)methylideneamino]-1-(5-phosphoribosyl)imidazole-4-carboxamide | default | 5.3.1.16 | I6J27_07590 | -
Phosphoglucosamine mutase | D-Glucosamine 1-phosphate <-> D-Glucosamine 6-phosphate | default | 5.4.2.10 | I6J27_00040 | -
6-phosphogluconolactonase | 6-phospho-D-glucono-1,5-lactone + H2O -> 6-Phospho-D-gluconate + H+ | default | 3.1.1.31 | I6J27_09840 | -
Phosphomannomutase | D-Mannose 1-phosphate <-> D-Mannose 6-phosphate | default | 5.4.2.8 | I6J27_12680 or I6J27_06865 | -
Ribonucleoside-diphosphate reductase (ADP) | ADP + Reduced thioredoxin -> DADP + H2O + Oxidized thioredoxin | default | 1.17.4.1 | I6J27_03315 or I6J27_03920 or I6J27_05520 or I6J27_06145 or I6J27_06155 or (I6J27_05525 and I6J27_05535) or (I6J27_05525 and I6J27_06145) | -
Nucleoside-diphosphate kinase (ATP:dADP) | ATP + DADP <-> ADP + DATP | default | 2.7.4.6 | I6J27_06250 | -
Ribonucleoside-diphosphate reductase (GDP) | GDP + Reduced thioredoxin -> DGDP + H2O + Oxidized thioredoxin | default | 1.17.4.1 | I6J27_03315 or I6J27_03920 or I6J27_05520 or I6J27_06155 or (I6J27_05525 and I6J27_05535) or (I6J27_05525 and I6J27_06145) | -
Deoxyguanylate kinase (dGMP:ATP) | ATP + DGMP <-> ADP + DGDP | default | 2.7.4.12, 2.7.4.13, 2.7.4.8 | I6J27_09950 | -
Nucleoside-diphosphate kinase (ATP:dGDP) | ATP + DGDP <-> ADP + DGTP | default | 2.7.4.6 | I6J27_06250 | -
Nucleoside triphosphate pyrophosphorylase (dgtp) | DGTP + H2O -> DGMP + H+ + Diphosphate | default | 3.6.1.-, 3.6.1.19, 3.6.1.9 | I6J27_11520 or I6J27_02805 | -
Nucleoside triphosphate tripolyhydrolase | DGTP + H2O -> Deoxyguanosine + Inorganic triphosphate | default | 3.1.5.1 | I6J27_06715 | -
Ribonucleoside-diphosphate reductase (UDP) | Reduced thioredoxin + UDP -> DUDP + H2O + Oxidized thioredoxin | default | 1.17.4.1 | I6J27_03315 or I6J27_03920 or I6J27_05520 or I6J27_06145 or I6J27_06155 or (I6J27_05525 and I6J27_05535) or (I6J27_05525 and I6J27_06145) | -
Ribonucleoside triphosphate reductase  ATP | ATP + Reduced thioredoxin -> DATP + H2O + Oxidized thioredoxin | default | 1.17.4.2 | I6J27_00475 or I6J27_05520 | -
Ribonucleoside triphosphate reductase  GTP | GTP + Reduced thioredoxin -> DGTP + H2O + Oxidized thioredoxin | default | 1.17.4.2 | I6J27_00475 or I6J27_05520 | -
Sulfate adenylyltransferase | ATP + H+ + Sulfate -> Adenosine 5'-phosphosulfate + Diphosphate | default | 2.7.7.4 | I6J27_04510 and I6J27_04515 | -
Adenylyl-sulfate kinase | Adenosine 5'-phosphosulfate + ATP -> ADP + H+ + 3'-Phosphoadenylyl sulfate | default | 2.7.1.25 | I6J27_04515 | -
3'-Phospho-5'-adenylyl sulfate 3'-phosphohydrolase | H2O + 3'-Phosphoadenylyl sulfate -> Adenosine 5'-phosphosulfate + Phosphate | default | 3.1.3.7 | I6J27_12105 | -
Phosphoadenylyl-sulfate reductase (thioredoxin) | 3'-Phosphoadenylyl sulfate + Reduced thioredoxin -> 2 H+ + Adenosine 3',5'-bisphosphate + Sulfite + Oxidized thioredoxin | default | 1.8.4.8 | I6J27_03315 or I6J27_03920 or I6J27_04505 | -
Sarcosine oxidase | H2O + O2 + Sarcosine -> Formaldehyde + Glycine + Hydrogen peroxide | default | 1.5.3.1 | - | -
Aldehyde dehydrogenase  formaldehyde  NAD | Formaldehyde + H2O + Nicotinamide adenine dinucleotide -> Formate + 2 H+ + Nicotinamide adenine dinucleotide - reduced | default | 1.2.1.46 | I6J27_10435 or I6J27_01295 | -
D sorbitol dehydrogenase  D fructose producing | Nicotinamide adenine dinucleotide + D-Sorbitol -> D-Fructose + H+ + Nicotinamide adenine dinucleotide - reduced | default | 1.1.1.14, 1.1.1.15 | I6J27_07435 | -
Hexokinase (D-fructose:ATP) | ATP + D-Fructose -> ADP + D-Fructose 6-phosphate + H+ | default | 2.7.1.1, 2.7.1.4 | I6J27_00350 | -
Succinyl-diaminopimelate desuccinylase | H2O + N-Succinyl-LL-2,6-diaminoheptanedioate -> LL-2,6-Diaminoheptanedioate + Succinate | default | 3.5.1.18 | I6J27_11080 or I6J27_12320 or I6J27_02755 | -
Diaminopimelate epimerase | LL-2,6-Diaminoheptanedioate <-> Meso-2,6-Diaminoheptanedioate | default | 5.1.1.7 | I6J27_08255 | -
Diaminopimelate decarboxylase | Meso-2,6-Diaminoheptanedioate + H+ -> CO2 + L-Lysine | default | 4.1.1.20 | I6J27_10805 | -
Lysine decarboxylase | H+ + L-Lysine -> 1,5-Diaminopentane + CO2 | default | 4.1.1.18 | I6J27_11075 | -
Thiamine-phosphate diphosphorylase | 2-Methyl-4-amino-5-hydroxymethylpyrimidine diphosphate + 4-Methyl-5-(2-phosphoethyl)-thiazole -> Diphosphate + Thiamin monophosphate | default | 2.5.1.3 | I6J27_07825 | -
Thiamine-phosphate kinase | ATP + Thiamin monophosphate -> ADP + Thiamine diphosphate | default | 2.7.4.16 | I6J27_10050 | -
Thiamin pyrophosphatase | H2O + Thiamine diphosphate -> H+ + Phosphate + Thiamin monophosphate | default | 3.6.1.-, 3.6.1.15 | I6J27_03350 or I6J27_05605 | -
Trehalose-phosphatase | H2O + Alpha,alpha'-Trehalose 6-phosphate -> Phosphate + Trehalose | default | 3.1.3.12 | I6J27_05115 | -
UDP-N-acetylglucosamine-N-acetylmuramyl-(pentapeptide)pyrophosphoryl-undecaprenol N-acetylglucosamine transferase | UDP-N-acetyl-D-glucosamine + Undecaprenyl-diphospho-N-acetylmuramoyl-L-alanyl-D-glutamyl-meso-2,6-diaminopimeloyl-D-alanyl-D-alanine -> H+ + Undecaprenyl-diphospho-N-acetylmuramoyl-(N-acetylglucosamine)-L-ala-D-glu-meso-2,6-diaminopimeloyl-D-ala-D-ala + UDP | default | 2.4.1.227 | I6J27_07365 | -
Xanthosine hydrolase | H2O + Xanthosine -> D-Ribose + Xanthine | default | 3.2.2.1 | I6J27_09735 | -
ATP maintenance requirement | ATP + H2O -> ADP + H+ + Phosphate | default | 3.6.1.15, 3.6.1.3, 3.6.1.5, 3.6.1.8, 3.6.3.1, 3.6.3.10, 3.6.3.11, 3.6.3.12, 3.6.3.14, 3.6.3.15, 3.6.3.16, 3.6.3.17, 3.6.3.18, 3.6.3.19, 3.6.3.2, 3.6.3.20, 3.6.3.21, 3.6.3.22, 3.6.3.23, 3.6.3.24, 3.6.3.25, 3.6.3.26, 3.6.3.27, 3.6.3.28, 3.6.3.29, 3.6.3.3, 3.6.3.30, 3.6.3.31, 3.6.3.32, 3.6.3.33, 3.6.3.34, 3.6.3.35, 3.6.3.36, 3.6.3.37, 3.6.3.38, 3.6.3.39, 3.6.3.4, 3.6.3.40, 3.6.3.41, 3.6.3.42, 3.6.3.43, 3.6.3.44, 3.6.3.46, 3.6.3.47, 3.6.3.48, 3.6.3.49, 3.6.3.5, 3.6.3.50, 3.6.3.51, 3.6.3.52, 3.6.3.53, 3.6.3.54, 3.6.3.6, 3.6.3.7, 3.6.3.8, 3.6.3.9, 3.6.4.1, 3.6.4.10, 3.6.4.11, 3.6.4.12, 3.6.4.13, 3.6.4.2, 3.6.4.3, 3.6.4.4, 3.6.4.5, 3.6.4.6, 3.6.4.7, 3.6.4.8, 3.6.4.9 | - | -
Fatty-acid-CoA thioesterase (hexadecanoate) | H2O + Palmitoyl-CoA (n-C16:0CoA) -> Coenzyme A + H+ + Hexadecanoate (n-C16:0) | default | 3.1.2.2, 3.1.2.22 | I6J27_08755 or I6J27_05240 | -
Fatty acid  CoA ligase  hexadecanoate | ATP + Coenzyme A + Hexadecanoate (n-C16:0) -> AMP + Palmitoyl-CoA (n-C16:0CoA) + Diphosphate | default | 6.2.1.3 | I6J27_01040 | -
Glycerol-3-phosphatase | Glycerol 3-phosphate + H2O -> Glycerol + Phosphate | default | 3.1.3.2, 3.1.3.21 | I6J27_09190 or I6J27_06895 | -
Glycerol kinase | ATP + Glycerol -> ADP + Glycerol 3-phosphate + H+ | default | 2.7.1.30 | I6J27_04135 | -
Hypothetical enyme | H2O + Pyridoxamine 5'-phosphate -> Phosphate + Pyridoxamine | default | 3.1.3.74 | - | -
Pyridoxamine kinase | ATP + Pyridoxamine -> ADP + H+ + Pyridoxamine 5'-phosphate | default | 2.7.1.35 | I6J27_06650 | -
Pyridoxine 5'-phosphate oxidase | O2 + Pyridoxine 5'-phosphate -> Hydrogen peroxide + Pyridoxal 5'-phosphate | default | 1.4.3.5 | - | -
Pyridoxal 5-phosphate phosphatase | H2O + Pyridoxal 5'-phosphate -> Phosphate + Pyridoxal | default | 3.1.3.74 | I6J27_11710 or I6J27_06895 | -
Pyridoxine:NADP+ 4-oxidoreductase | H+ + Nicotinamide adenine dinucleotide phosphate - reduced + Pyridoxal -> Nicotinamide adenine dinucleotide phosphate + Pyridoxine | default | 1.1.1.65 | I6J27_01180 | -
Pyridoxine kinase | ATP + Pyridoxine -> ADP + H+ + Pyridoxine 5'-phosphate | default | 2.7.1.35 | I6J27_06650 | -

Subsystem: Metabolic pathways